# hsa-miR-2355-5p

Organism: Homo sapiens
Source: miRTarBase
Content: experimentally tested microRNA to target interactions; genes are those of the organism named

Weak evidence from HITS-CLIP, PMID 19536157 (35):
- ADAMTS17 (ADAM metallopeptidase with thrombospondin type 1 motif 17)
- ARHGAP19 (Rho GTPase activating protein 19)
- ARHGEF19 (Rho guanine nucleotide exchange factor 19)
- CDCA4 (cell division cycle associated 4)
- DCLK3 (doublecortin like kinase 3)
- DNAJC28 (DnaJ heat shock protein family (Hsp40) member C28)
- EBPL (EBP like)
- FAM13A (family with sequence similarity 13 member A)
- GPR55 (G protein-coupled receptor 55)
- GRIN2A (glutamate ionotropic receptor NMDA type subunit 2A)
- GYG2 (glycogenin 2)
- INF2 (inverted formin 2)
- INKA2 (inka box actin regulator 2)
- LURAP1 (leucine rich adaptor protein 1)
- MFSD12 (major facilitator superfamily domain containing 12)
- MRPL4 (mitochondrial ribosomal protein L4)
- NEK8 (NIMA related kinase 8)
- NLRP12 (NLR family pyrin domain containing 12)
- NT5DC1 (5'-nucleotidase domain containing 1)
- PGAP4 (post-GPI attachment to proteins GalNAc transferase 4)
- POU6F1 (POU class 6 homeobox 1)
- PPP2R5E (protein phosphatase 2 regulatory subunit B'epsilon)
- PTGR2 (prostaglandin reductase 2)
- PURA (purine rich element binding protein A)
- RIMS3 (regulating synaptic membrane exocytosis 3)
- RNF19B (ring finger protein 19B)
- SLC39A13 (solute carrier family 39 member 13)
- SUSD1 (sushi domain containing 1)
- TFCP2L1 (transcription factor CP2 like 1)
- UBAP2L (ubiquitin associated protein 2 like)
- VASP (vasodilator stimulated phosphoprotein)
- VPS8 (VPS8 subunit of CORVET complex)
- ZNF385D (zinc finger protein 385D)
- ZNF79 (zinc finger protein 79)
- ZSCAN16 (zinc finger and SCAN domain containing 16)

Weak evidence from HITS-CLIP, PMID 21572407 (1):
- IGF2BP1 (insulin like growth factor 2 mRNA binding protein 1)

Weak evidence from HITS-CLIP, PMID 23313552 (4):
- MIDN (midnolin)
- SOX12 (SRY-box transcription factor 12)
- SLC30A6 (solute carrier family 30 member 6)
- SPTBN2 (spectrin beta, non-erythrocytic 2)

Weak evidence from HITS-CLIP, PMID 23824327 (65):
ALDH1A2 GCNT1 THUMPD3 GABARAPL3 EMC7 DOK6 GSTO2 SUCLG2 TTR FRMPD3 MRPS27 AAK1 SLC25A46 HMGA1 HSPA4 CPM TMEM109 TMEM78 SMIM15 QTMAN TENM3 SIX5 TSC22D2 CACNA1A ABL2
GARIN1A OGFOD3 HSPA6 WNT2B HINFP ZNF740 CXorf38 MEX3A RALGAPA1 ASB16 PTGES OAZ2 UFM1 KCNH6 GOSR1 MYOZ3 ZMYM1 ZNF860 NDUFAF6 NAGK SPRY4 FAM217B IFT38 KCTD11 ZNF638
GJD3 ATXN7L3 BSND PXMP4 MVK ANKRD36 SIRPA ZFP30 FNBP1L BACH2 BBS5 TTYH3 SP1 AMMECR1L TOMM22

Weak evidence from HITS-CLIP, PMID 27418678 (2):
- HNRNPH1 (heterogeneous nuclear ribonucleoprotein H1)
- ZNF286B (zinc finger protein 286B (pseudogene))

Weak evidence from PAR-CLIP, PMID 20371350 (10):
- ZNF415 (zinc finger protein 415)
- ZNF525 (zinc finger protein 525)
- SRSF2 (serine and arginine rich splicing factor 2)
- ZNF138 (zinc finger protein 138)
- PIGA (phosphatidylinositol glycan anchor biosynthesis class A)
- ZFP1 (ZFP1 zinc finger protein)
- RCBTB1 (RCC1 and BTB domain containing protein 1)
- ZNF625 (zinc finger protein 625)
- ZNF791 (zinc finger protein 791)
- DKK3 (dickkopf Wnt signaling pathway inhibitor 3)

Weak evidence from PAR-CLIP, PMID 21572407 (6):
ASB6, DCAF7, FAM8A1, NAXD, ZFP36L2, ZNF704

Weak evidence from PAR-CLIP, PMID 22012620 (14):
ACBD7 AOPEP C2orf15 CMSS1 HOXD9 MRPL30 PARVB SMC1A ST6GALNAC3 TM4SF5 TOP1MT WAPL XIAP ZNF649

Weak evidence from PAR-CLIP, PMID 22100165 (3):
CTNND1 ECE1 SYT7

Weak evidence from PAR-CLIP, PMID 22291592 (1):
TBX15

Weak evidence from PAR-CLIP, PMID 23446348 (6):
- GIGYF1 (GRB10 interacting GYF protein 1)
- POM121C (POM121 transmembrane nucleoporin C)
- SAR1A (secretion associated Ras related GTPase 1A)
- TRIM24 (tripartite motif containing 24)
- ZNF394 (zinc finger protein 394)
- ZNF788P (zinc finger family member 788, pseudogene)

Weak evidence from PAR-CLIP, PMID 23592263 (14):
APH1A C1D CCNF CDKN1B HDGF MCC PABPN1 PHB2 PRICKLE1 PTP4A1 R3HDM4 RPRD2 TAOK1 TMEM63A

Weak evidence from PAR-CLIP, PMID 23708386 (3):
CHST14, PPP5D1P, CCDC144A

Weak evidence from PAR-CLIP, PMID 24398324 (1):
PISD

Weak evidence from PAR-CLIP, PMID 26701625 (10):
CBX6 CDK16 CDKN1A ERRFI1 FBXL19 GMEB2 PPP1R9B PYCR1 RUSF1 SOCS7

Weak evidence from PAR-CLIP, PMID 27292025 (10):
- CAPZA1 (capping actin protein of muscle Z-line subunit alpha 1)
- HIVEP3 (HIVEP zinc finger 3)
- IGSF9 (immunoglobulin superfamily member 9)
- LRRC1 (leucine rich repeat containing 1)
- LUZP1 (leucine zipper protein 1)
- NEURL4 (neuralized E3 ubiquitin protein ligase 4)
- NOP53 (NOP53 ribosome biogenesis factor)
- ROPN1B (rhophilin associated tail protein 1B)
- RPL41 (ribosomal protein L41)
- WDFY1 (WD repeat and FYVE domain containing 1)
